Organism: Listeria welshimeri serovar 6b (strain ATCC 35897 / DSM 20650 / CCUG 15529 / CIP 8149 / NCTC 11857 / SLCC 5334 / V8)

Member: Ethanolamine ammonia-lyase small subunit, gene eutC (lwe1134), UniProt A0AHS0, EC 4.3.1.7
  ethanolamine = acetaldehyde + NH4(+) [RHEA:15313]
  Cofactors: adenosylcob(III)alamin
  Location: Bacterial microcompartment
  Function: Catalyzes the deamination of various vicinal amino-alcohols to oxo compounds. Allows this organism to utilize ethanolamine as the sole source of nitrogen and carbon in the presence of external vitamin B12.
  Evidence for the pathway: by sequence model

Pathway: ethanolamine degradation (amine and polyamine degradation) in Listeria welshimeri serovar 6b (strain ATCC 35897 / DSM 20650 / CCUG 15529 / CIP 8149 / NCTC 11857 / SLCC 5334 / V8).
